# B2 receptor
Class: G protein-coupled receptor
Family: Bradykinin receptors
Genes: human BDKRB2; mouse Bdkrb2; rat Bdkrb2

Ligands:
- Endogenous: [des-Arg9]bradykinin [KNG1|Kng1|Kng2] (agonist, full agonist; pIC50 5.1; human; PMID 8302267)
- Endogenous: [des-Arg9]bradykinin [KNG1|Kng1|Kng2] (agonist, full agonist; pIC50 5.2; mouse; PMID 8302267)
- Endogenous: bradykinin [KNG1|Kng1|Kng2] (agonist, full agonist; pIC50 7.0-9.3; human; PMID 8302267, 9203620)
- Endogenous: bradykinin [KNG1|Kng1|Kng2] (agonist, full agonist; pIC50 9.3; mouse; PMID 8302267)
- Endogenous: kallidin [KNG1] (agonist, full agonist; pIC50 9.3; human; PMID 8302267)
- Approved drug: icatibant (antagonist; pKi 10.0-10.3; rat; PMID 10694205)
- Approved drug: icatibant (antagonist; pKi 9.6; mouse; PMID 8302267)
- Approved drug: icatibant (antagonist; pA2 8.4; human; PMID 8735629)
- Approved drug: icatibant (antagonist, selective; pKi 10.2; human; PMID 10514288)
- Approved drug: icatibant (antagonist; pIC50 8.0-9.4; human; PMID 8302267, 9203620)
- FR190997 (agonist, full agonist; pKi 7.3; human; PMID 9224807)
- FR191413 (agonist, full agonist; pIC50 9.2; human; PMID 15139763)
- JMV1116 (agonist, full agonist; pKi 9.1-9.2; human; PMID 10514288)
- JMV1116 (agonist, full agonist; pKi 10.0-10.2; rat; PMID 10514288)
- Met-Lys-bradykinin (agonist, full agonist; pIC50 8.4; mouse; PMID 8302267)
- Met-Lys-bradykinin (agonist, full agonist; pIC50 8.7; human; PMID 8302267)
- NG291 (agonist, selective; pIC50 8.7; human; PMID 19111586)
- [125I][Tyr8]bradykinin (agonist, full agonist; human; PMID 8577380)
- [3H]BK (human, mouse, rat) (agonist, full agonist; pKd 9.4; mouse; PMID 9333122)
- [Hyp3,Tyr(Me)8]BK (agonist, full agonist, selective; human)
- [Phe8,ψ(CH2-NH)Arg9]BK (agonist, full agonist, selective; human)
- [Tyr8]bradykinin (agonist, full agonist; pIC50 8.0; human; PMID 8302267)
- [Tyr8]bradykinin (agonist, full agonist; pIC50 8.1; mouse; PMID 8302267)
- [des-Arg10]kallidin [KNG1] (agonist, partial agonist; pIC50 4.6; mouse; PMID 8302267)
- kallidin [KNG1] (agonist, full agonist; pIC50 9.3; mouse; PMID 8302267)
- labradimil (agonist, full agonist; pKi 7.7-8.0; rat; PMID 10514288, 7965719)
- labradimil (agonist, full agonist, selective; pIC50 7.5; human; PMID 23362191)
- B-9430 (antagonist; pKi 8.6-9.6; human; PMID 9276157, 8856115)
- B-9430 (antagonist; pKi 8.5-9.5; mouse; PMID 9276157)
- B-9430 (antagonist; pA2 8.4; human; PMID 9650825)
- FR167344 (antagonist; pIC50 7.2; human; PMID 9203620)
- FR173657 (antagonist, selective; pIC50 8.1; human; PMID 9203620)
- FR173657 (antagonist, selective; pA2 8.2; human; PMID 9095082)
- JMV1431 (antagonist; pKi 8.4; human; PMID 10882364)
- NPC 17731 (antagonist; pKi 8.1; human; PMID 8995263)
- NPC 18565 (antagonist; pKi 6.6; human; PMID 8995263)
- NPC-349 (antagonist; pIC50 8.9; mouse; PMID 8302267)
- NPC-349 (antagonist; pIC50 7.0; human; PMID 8302267)
- NPC-567 (antagonist; pIC50 8.7; mouse; PMID 8302267)
- NPC-567 (antagonist; pIC50 6.9; human; PMID 8302267)
- NPC-567 (antagonist; pA2 5.2; human; PMID 9650825)
- WIN 64338 (antagonist; pKi 6.2-7.2; human; PMID 8197121, 8394936)
- [125I]-HPP-icatibant (antagonist, selective; pKd 10.5; rat; PMID 11934804)
- [125I]HPP-HOE140 (antagonist; human; PMID 12025957, 16689671)
- [3H]NPC17731 (antagonist; pKd 9.1-9.4; human; PMID 11379050, 9651119)
- [Thi5,8,D-Phe7]bradykinin (antagonist; pIC50 6.3; human; PMID 8302267)
- [Thi5,8,D-Phe7]bradykinin (antagonist; pIC50 7.0; mouse; PMID 8302267)
- anatibant (antagonist; pKi 7.8; rat; PMID 10596852)
- anatibant (antagonist, selective; pKi 8.2; human; PMID 10596852)
- bradyzide (antagonist; pKi 9.2-9.5; rat; PMID 10694205)
- bradyzide (antagonist; pKi 6.3-6.5; human; PMID 10694205)
- compound 3 [PMID: 32636746] (antagonist; pKi 9.3; human; PMID 32636746)
- deucrictibant (antagonist, selective; pKi 9.3; human; PMID 32636746, 35086057)

Rank order of potency: kallidin > bradykinin >> [des-Arg9]bradykinin, [des-Arg10]kallidin (Human)
Rank order of potency: kallidin > bradykinin >> [des-Arg9]bradykinin, [des-Arg10]kallidin (Mouse)
Rank order of potency: kallidin > bradykinin >> [des-Arg9]bradykinin, [des-Arg10]kallidin (Rat)